Organism: Homo sapiens

Ligands in cell-cell communication lists:
1. CLCF1 (Cardiotrophin-like cytokine factor 1): listed by NicheNet v1, Qiao 2014; predicted
2. Estradiol: listed by MEBOCOST, MetaLinksDB; metabolite nuclear receptor; metabolite activation; metabolite binding; score 999; metabolite inhibition; PMID 25765287, 20173016
3. IL25 (Interleukin-25): listed by NicheNet v1, Qiao 2014; predicted
4. 16,17-Epiestriol: listed by MetaLinksDB; metabolite binding; score 653
5. 17-Epiestriol: listed by MetaLinksDB; metabolite binding; score 957
6. 17-Hydroxyprogesterone: listed by MetaLinksDB; metabolite binding; score 484
7. 17a-Ethynylestradiol: listed by MetaLinksDB; metabolite activation; metabolite binding; score 943
8. 17alpha-Estradiol: listed by MetaLinksDB; metabolite binding; score 986; metabolite inhibition; metabolite activation
9. 5-Androstenediol: listed by MetaLinksDB; metabolite binding; score 752; score 756
10. 5alpha-Androstane-3beta,17beta-diol: listed by MetaLinksDB; metabolite binding; score 895; metabolite activation
11. 5b-Dihydrotestosterone: listed by MetaLinksDB; metabolite binding; score 212
12. 9-cis-Retinoic acid: listed by MetaLinksDB; metabolite binding; score 283
13. Acetaldehyde: listed by MetaLinksDB; metabolite binding; score 800
14. Aldosterone: listed by MetaLinksDB; metabolite binding; score 416
15. Androstanedione: listed by MetaLinksDB; metabolite binding; score 290
16. Androstenedione: listed by MetaLinksDB; metabolite binding; score 352
17. Androstenol: listed by MetaLinksDB; metabolite binding; score 490; score 481
18. Bexarotene: listed by MetaLinksDB; metabolite binding; score 274
19. Budesonide: listed by MetaLinksDB; metabolite binding; score 322
20. CYP19A1 (Aromatase): listed by OmniPath ligrecextra
21. Calcitriol: listed by MetaLinksDB; metabolite binding; score 518
22. Cholic acid: listed by MetaLinksDB; metabolite binding; score 388
23. Crustecdysone: listed by MetaLinksDB; metabolite binding; score 334
24. Danazol: listed by MetaLinksDB; metabolite binding; score 508; metabolite inhibition
25. Dehydroepiandrosterone: listed by MetaLinksDB; metabolite binding; score 854; metabolite activation
26. Desoximetasone: listed by MetaLinksDB; metabolite binding; score 389
27. Dexamethasone: listed by MetaLinksDB; metabolite binding; score 300
28. Dihydrotestosterone: listed by MetaLinksDB; metabolite binding; score 877; metabolite activation
29. E2 (made or released through CYP19A1): listed by CellChatDB v2; Estradiol signalling; non-protein signaling
30. E2 (made or released through HSD17B1): listed by CellChatDB v2; Estradiol signalling; non-protein signaling
31. Epitestosterone: listed by MetaLinksDB; metabolite binding; score 291
32. Estradiol (made or released through CYP19A1): listed by CellPhoneDB v5; Signaling by Steroids; ligand-receptor
33. Estradiol (made or released through HSD17B1): listed by CellPhoneDB v5; Signaling by Estradiol; ligand-receptor
34. Estramustine: listed by MetaLinksDB; metabolite binding; score 800
35. Estriol: listed by MetaLinksDB; metabolite activation; metabolite binding; score 986
36. Estrone: listed by MetaLinksDB; metabolite activation; metabolite binding; score 854
37. Estrone sulfate: listed by MetaLinksDB; metabolite binding; score 960; metabolite inhibition; metabolite activation
38. Ethynodiol Diacetate: listed by MetaLinksDB; metabolite binding; score 351
39. Flunisolide: listed by MetaLinksDB; metabolite binding; score 294
40. Fluocinonide: listed by MetaLinksDB; metabolite binding; score 437
41. Fluorometholone: listed by MetaLinksDB; metabolite binding; score 249
42. Flurandrenolide: listed by MetaLinksDB; metabolite binding; score 346
43. Fluticasone propionate: listed by MetaLinksDB; metabolite binding; score 385
44. HSD17B1 (17-beta-hydroxysteroid dehydrogenase type 1): listed by OmniPath ligrecextra
45. HSD17B2 (17-beta-hydroxysteroid dehydrogenase type 2): listed by Pavlicev 2017
46. Hexachlorophene: listed by MetaLinksDB; metabolite binding; score 489
47. Hydrogen carbonate: listed by MetaLinksDB; metabolite binding; score 795
48. IL23A (Interleukin-23 subunit alpha): listed by NicheNet v1; predicted
49. IL24 (Interleukin-24): listed by NicheNet v1; predicted
50. Isoursodeoxycholic acid: listed by MetaLinksDB; metabolite binding; score 393
51. Liothyronine: listed by MetaLinksDB; metabolite binding; score 335
52. Lithocholic acid: listed by MetaLinksDB; metabolite binding; score 518
53. Methyltestosterone: listed by MetaLinksDB; metabolite binding; score 352
54. Mifepristone: listed by MetaLinksDB; metabolite binding; score 696
55. Nandrolone: listed by MetaLinksDB; metabolite binding; score 410
56. Norethindrone: listed by MetaLinksDB; metabolite binding; score 446
57. OXT (Oxytocin-neurophysin 1 proprotein): listed by NicheNet v1; predicted
58. Oleic acid: listed by MetaLinksDB; metabolite binding; score 388
59. PA(16:0/16:0): listed by MetaLinksDB; metabolite binding; score 484
60. Polyethylene glycol: listed by MetaLinksDB; metabolite binding; score 795
61. Prednisolone: listed by MetaLinksDB; metabolite binding; score 306
62. Progesterone: listed by MetaLinksDB; metabolite binding; score 966; metabolite inhibition
63. Propyl gallate: listed by MetaLinksDB; metabolite activation; score 700
64. Spironolactone: listed by MetaLinksDB; metabolite binding; score 295
65. Stanozolol: listed by MetaLinksDB; metabolite binding; score 301
66. Sulfate: listed by MetaLinksDB; metabolite binding; score 800
67. TFF1 (Trefoil factor 1): listed by NicheNet v1; predicted
68. Testosterone: listed by MetaLinksDB; metabolite binding; score 947; metabolite activation
69. Testosterone Propionate: listed by MetaLinksDB; metabolite binding; score 310
70. Trilostane: listed by MetaLinksDB; metabolite binding; score 800
71. Valproic acid: listed by MetaLinksDB; metabolite activation; score 700
72. all-trans-Retinoic acid: listed by MetaLinksDB; metabolite binding; score 444
73. beta-Sitostenone: listed by MetaLinksDB; metabolite binding; score 800

Receptor: ESR2
Protein name: Estrogen receptor beta